Rhobtb1 (MGI:MGI:1916538)
Organism: Mus musculus
Type: Gene Ontology causal activity model

Annotated activities:
- Rhobtb1 has protein binding; input Lrrc41 [PMID 22709582]